FMNL1: innate immunity interactions
Curated in InnateDB. Organism: Homo sapiens.

APP physically associates with FMNL1 (physical association). protein array, PMID 21832049